Phosphodiesterase 4 Inhibition in Neuropsychiatric Disorders Associated with Alzheimer’s Disease
Phosphodiesterase 4 Inhibition in Neuropsychiatric Disorders Associated with Alzheimer’s Disease. Jiming Chen, et al. Cells. 2025 Feb;14(3). PMC11816594, F1

PDE4-dependent signaling pathway in Alzheimer’s disease and major depressive disorder

Candidate Homo sapiens genes, from OCR of the figure and alias matching: ADCY1, ADCY2, ADCY3, ADCY4, ADCY5, ADCY6, ADCY7, ADCY8, ADCY9, ADCY10, APRT, MFAP1, PDE4A, PDE4B, PDE4C, PDE4D, GRIN1, GRIN2A, GRIN2B, GRIN2C, GRIN2D, GRIN3A, GRIN3B, MAP2K7, MAP2K1, MAP2K2, EPHB2, MAPK1, MAPK3, RAPGEF3, RAPGEF4, TNF, IL13, CREB1, CREB3, CREB5, CREB3L1, CREB3L2, CREB3L3, CREB3L4, CREM, ATF1, ATF2, NFKB1, PRKAR1A, PRKAR1B, PRKAR2A, PRKAR2B, PRKACA, PRKACB, PRKACG, BDNF, BDNF-AS, BCL2, BAX, CHMP2A, IL5, IL6, IL1A, IL1B, CAMP
